Causal activity model. Organism: Homo sapiens, Human alphaherpesvirus 1 strain F.

1. receptor ligand inhibitor activity, enabled by TMEFF1 [direct assay: PMID 39048823]
   input: gB [PMID 39048823]
   occurs in: plasma membrane (part of neuron) [PMID 39048830]
   part of: host-mediated suppression of symbiont invasion [PMID 39048823]
   directly negatively regulates (-) step 2 (gB receptor ligand activity) [direct assay: PMID 39048823]
   directly positively regulates (+) step 2 (gB receptor ligand activity) [direct assay: PMID 39048823]
2. receptor ligand activity, enabled by gB [direct assay: PMID 20944748]
   input: MYH9 [PMID 20944748]
   occurs in: virion membrane [GO_REF:0000024]
   part of: symbiont entry into host cell [PMID 20944748]
   directly positively regulates (+) step 3 (MYH9 virus receptor activity) [direct assay: PMID 20944748]
3. virus receptor activity, enabled by MYH9 [direct assay: PMID 20944748]
   occurs in: cell surface [PMID 20944748]
   part of: symbiont entry into host cell [PMID 20944748]

Gene products: MYH9, TMEFF1, gB

Model: TMEFF1 restricts herpes simplex virus 1 (HHV-1) in the brain by blocking the association between MYH9 and the viral envelope glycoprotein B (Human).